Nct2 (MGI:MGI:3775249)
Organism: Mus musculus
Type: Gene Ontology causal activity model

Annotated activities:
- Nct2 has no recorded biological process [no data found: GO_REF:0000015]
- Nct2 has no recorded molecular function [no data found: GO_REF:0000015]
Other statements:
- Nct2 (located in cytoplasm (part of spermatocyte; part of testis)) [direct assay: PMID 15987823]
- Nct2 (located in nucleus (part of spermatocyte; part of testis)) [direct assay: PMID 15987823]